MNXR199024: reaction in the MetaNetX namespace

Reaction: cucurbitacin D (MNXM1369683) = 11-Carbonyl-2beta,20beta-dihydroxycucurbitadienol (MNXM1556134)
Not balanced or not checked.

The same reaction in each source database:
- KEGG R12835: 11-Carbonyl-2beta,20beta-dihydroxycucurbitadienol <=> Cucurbitacin D
- MetaCyc RXN-23688: 2beta,20beta-dihydroxy-11-oxocucurbitadienol => cucurbitacin D
